Targeting of PI3K/AKT signaling and DNA damage response in acute myeloid leukemia: a novel therapeutic strategy to boost chemotherapy response and overcome resistance
Targeting of PI3K/AKT signaling and DNA damage response in acute myeloid leukemia: a novel therapeutic strategy to boost chemotherapy response and overcome resistance. Montserrat Estruch, et al. Cancer Drug Resist. 2021;4(4):984-995. PMC8992442, F2

Rationale for combinatorial treatment of AML exhibiting mutational activation of PI3K/AKT signaling with inhibitors of DNA-PK and/or PI3K/AKT and DSB-inducing AML chemotherapeutics (i.e., anthracyclines and HMAs). (A) AML cells harboring mutations in KIT, FLT3, JAK2, ASXL1, or NRAS/KRAS frequently exhibit constitutive “oncogenic” signaling including activation of the PI3K/AKT signaling pathway. Standard therapies for AML patients consist of: (1) cytarabine/anthracycline (dauno-, ida-, or doxorubicin) chemotherapy; or (2) HMAs such as azacytidine, which induce DSBs. Emerging therapy-induced DSBs launch a DDR partly via DNA-PK- and/or ATM-dependent complementary enhancement of AKT downstream signaling, which promotes: (1) proliferation; (2) survival; (3) glucose metabolism; (4) DNA repair; and, ultimately (5) therapy resistance. (B) Simultaneous treatment with inhibitors of DDR or PI3K/AKT signaling in combination with an anthracycline/HMA abrogates AKT downstream signaling and DNA repair, leading to increased DNA damage, apoptosis of AML cells, and ultimately better therapy response and clinical outcome. ATM: Ataxia telangiectasia mutated; ATR: ATR serine/threonine kinase; DDR: DNA damage response; DSBs: double-strand brakes; FLT3: fms related receptor tyrosine kinase 3; HMAs: hypomethylating agents; KIT: KIT proto-oncogene-receptor tyrosine kinase.

Automatic matches of the figure's words to Homo sapiens gene names (unchecked): ATM, JAK2, KRAS, ASXL1
